# PSB-CB5
Type: synthetic organic

Targets:
1. CB2 receptor [CNR2] (antagonist; pKi 5.4; human; PMID 29902723)
2. GPR18 [GPR18] (antagonist; pIC50 6.6; human; PMID 29902723)